Reaction: UDP (MNXM1102128) + a 1,2-diacyl-3-O-[alpha-D-galactopyranosyl-(1->2)-alpha-D-glucopyranosyl]-sn-glycerol (MNXM149050) + H(+) (MNXM1) = UDP-alpha-D-galactose (MNXM1104754) + a 1,2-diacyl-3-O-(alpha-D-glucopyranosyl)-sn-glycerol (MNXM738736)
Mass and charge balanced.

The same reaction in each source database:
- KEGG: UDP-alpha-D-galactose + 1,2-Diacyl-3-alpha-D-glucosyl-sn-glycerol <=> UDP + Galactosylglucosyldiacylglycerol
- Rhea: a 1,2-diacyl-3-O-(alpha-D-glucopyranosyl)-sn-glycerol + UDP-alpha-D-galactose = a 1,2-diacyl-3-O-[alpha-D-galactopyranosyl-(1->2)-alpha-D-glucopyranosyl]-sn-glycerol + UDP + H(+)

Names: UDP-galactose:1,2-diacyl-3-O-(alpha-D-glucopyranosyl)-sn-glycerol (1->2) galactosyltransferase
EC numbers: 2.4.1.-
Source identifiers: KEGG R10865, Rhea 52696
MetaNetX MNXR114178
